Pathway: ubiquinone biosynthesis
Organism: Desulfotalea psychrophila (strain LSv54 / DSM 12343)

Class: Cofactor biosynthesis

Member: Ubiquinone/menaquinone biosynthesis C-methyltransferase UbiE, gene ubiE (DP1332), UniProt Q6ANL3, EC 2.1.1.163, 2.1.1.201
  a 2-demethylmenaquinol + S-adenosyl-L-methionine = a menaquinol + S-adenosyl-L-homocysteine + H(+) [RHEA:42640]
  a 2-methoxy-6-(all-trans-polyprenyl)benzene-1,4-diol + S-adenosyl-L-methionine = a 5-methoxy-2-methyl-3-(all-trans-polyprenyl)benzene-1,4-diol + S-adenosyl-L-homocysteine + H(+) [RHEA:28286]
  Evidence for the pathway: by sequence model
